Reaction: UDP + cyanidin 3-O-[beta-D-xylosyl-(1->2)-beta-D-galactoside] + H(+) = UDP-alpha-D-xylose + cyanidin 3-O-beta-D-galactoside
Mass and charge balanced.
Compounds:
- UDP (MNXM1102128; chebi:58223), C9H11N2O12P2, charge -3, SMILES O=C1C=CN([C@@H]2O[C@H](COP(=O)([O-])OP(=O)([O-])[O-])[C@@H](O)[C@H]2O)C(=O)N1
- cyanidin 3-O-[beta-D-xylosyl-(1->2)-beta-D-galactoside] (MNXM1368791; chebi:71516), C26H27O15, charge -1, SMILES [O-]C1=CC2=[O+]C(C3=CC(O)=C(O)C=C3)=C(O[C@@H]3O[C@H](CO)[C@H](O)[C@H](O)[C@H]3O[C@@H]3OC[C@@H](O)[C@H](O)[C@H]3O)C=C2C([O-])=C1
- H(+) (MNXM1; mnx:PROTON), H, charge 1, SMILES [H+]
- UDP-alpha-D-xylose (MNXM1363954; chebi:57632), C14H20N2O16P2, charge -2, SMILES O=C1C=CN([C@@H]2O[C@H](COP(=O)([O-])OP(=O)([O-])O[C@H]3OC[C@@H](O)[C@H](O)[C@H]3O)[C@@H](O)[C@H]2O)C(=O)N1
- cyanidin 3-O-beta-D-galactoside (MNXM1370305; chebi:77935), C21H19O11, charge -1, SMILES [O-]C1=CC2=[O+]C(C3=CC(O)=C(O)C=C3)=C(O[C@@H]3O[C@H](CO)[C@H](O)[C@H](O)[C@H]3O)C=C2C([O-])=C1

The same reaction in each source database:
- KEGG: UDP-D-xylose + Cyanidin 3-O-galactoside <=> UDP + Cyanidin 3-O-(beta-D-xylosyl-(1->2)-beta-D-galactoside)
- MetaCyc: UDP-alpha-D-xylose + cyanidin-3-O-beta-D-galactoside => H+ + UDP + cyanidin 3-O-[beta-D-xylosyl-(1->2)]-beta-D-galactoside
- Rhea: cyanidin 3-O-beta-D-galactoside + UDP-alpha-D-xylose = cyanidin 3-O-[beta-D-xylosyl-(1->2)-beta-D-galactoside] + UDP + H(+)

Names: UDP-alpha-D-xylose:cyanidin-3-O-beta-D-galactoside 2''-O-xylosyltransferase; cyanidin 3-O-galactoside 2''-O-xylosyltransferase
EC numbers: 2.4.2.50 (cyanidin 3-O-galactoside 2''-O-xylosyltransferase)
Source identifiers: KEGG R10257, MetaCyc RXN-13974, Rhea 35435
MetaNetX MNXR196329
